Zearalenone (part 1 of 2)
Sus scrofa, Comparative Toxicogenomics Database, MeSH D015025

Zearalenone results in decreased expression of mRNA:
- ABCC9, ABLIM2, ACE2, ADAM22, ADAM33, ADAMTS18, ADAMTS3, ADAMTSL1, ADCY5, ADCYAP1R1, ADRA2A, AKR1C1, ALDH1A3, ALDH3A1, ANGPT4, APAF1, ARHGAP20, ASPN, ASTN1, ATP1A2, AUTS2, AVPR1A, BAIAP3, BPIFC, C3, C4A, C4BPA, CA11, CACNA1E, CACNA1G, CACNA1H, CCDC158, CD209, CDRT4, CHP2, CLEC4G, CMKLR2, CNTN4, COLGALT2, CPAMD8, CPED1, CXCL13, CYP21A1, DLG2, DLG4, DNASE1L2, DNM1, EPYC, EXTL1, FNDC4, FRMPD4, GALR1, GCNT3, GDF7, GDPD1, GLI2, GLT6D1, GNAO1, GRID2, GSTA1, HOXA10, IGFBP5, IGSF3, IGSF9B, IL10, IL23R, IP6K3, ISLR2, JADE2, JAKMIP2, KCND3, KCNK3, KHDRBS3, KIAA1210, KLHDC7A, LAMC3, LRFN3, LRFN5, LRRC4B, LRTM2, MAP3K7CL, MGP, MXRA7, MYH11, MYH13, NDRG4, NHSL2, NLRC3, NOTCH1, NOX4, NR2F1, NRBP2, NTRK3, OSR2, PAPPA, PDE10A, PDGFRA, PLXDC1, PRKAG3, PRRT1, RASGRF2, RGS6, RIPOR3, RPRML, RUNX1T1, RXFP2, SBSPON, SCARA5, SCN4A, SELENBP1, SLC9A5, SLIT3, SNED1, SORCS2, SPARCL1, ST8SIA2, TACC1, TGM2, TMEM200C, TNS1, TNS2, TREM2, UMODL1, VSTM2L, WDR97, ZBTB16, ZEB1, ZNF275, ZSCAN23 (PMID 34933075)
- BMP15, GJA1, GJA4, KIT, PTX3, SHAS2, TNFAIP6, ZP3 (PMID 26386189)
- DKK1, FMO1, FST, GDF9, GRB10, PCDH11X, THBS1, TLR3 (PMID 25455459)
- CCNB1, CDK1, IGF1 (PMID 29758222)
- HMOX1, NFE2L2, NQO1 (PMID 35489465)
- NOS2, PTGS2, SOD1 (PMID 23727178)
- ELK1, PAK4 (PMID 32439583)
- BCL2 (PMID 29109043)
- KEAP1 (PMID 31760079)

Zearalenone results in increased expression of mRNA:
- ADAMTS20, ANXA8, ATP8, BAALC, BOK, C3H16ORF89, CCKBR, CCL21, CD244, CES1, CLIC3, CPA1, CXCL14, CYP4F22, DEFB1, DEGS2, DLK1, DSG3, FAM184B, FIBCD1, GALNT6, GTSF1, HEPH, IFNG, IGSF5, IL2, IL22RA1, IRX3, KRT18, KRT6A, KRT8, LGI2, LGR5, MMP8, MUC5B, PAK5, PAK6, PGLYRP3, RASGRP1, RBBP8NL, RDH12, RGN, RHCG, RNF186, S100A12, S100A8, S100A9, SCNN1G, SERPINB11, SERPINB2, SGK2, SLC16A12, SLC25A48, SLC2A7, TAT, TBX20, TMEM171, TNNC1, TNNI1, TRIM29, UPK1A, UPK1B, VTCN1, ZNF750 (PMID 34933075)
- ABCF1, ADGRE5, AIFM2, CCL20, DDIT4, EBF3, GNAI2, GPX6, GTF3C4, IL18, INHBA, ITGB5, MYH7, PRM2, PSMB8, RGS16, STAT5B, STAT6, TFF2, TLR2 (PMID 25455459)
- CCL2, CXCL8, IL1A, IL1B, IL6, TNF (PMID 23688591)
- CAT, GPX1, NOS2, PTGS2 (PMID 23727178)
- CASP1, NLRP3, PYCARD (PMID 30270565)
- CASP3, CYCS, TP53 (PMID 29109043)
- GCLC, GCLM, NFE2L2 (PMID 31760079)
- MIR1343, MIR331, MIR744 (PMID 32439583)
- CXCR2, IL17R (PMID 29758222)
- ESR1 (PMID 22484360)

Zearalenone results in increased expression of protein:
- CASP1, NLRP3, PYCARD (PMID 30270565)
- CCL2, CXCR2, IL17R (PMID 29758222)
- IL1B, IL6, TNF (PMID 32783910)
- GPX1, NFE2L2 (PMID 31760079)
- IL10 (PMID 34933075)

Zearalenone results in decreased expression of protein:
- CCNB1, CDK1, CYP19A1, IGF1 (PMID 29758222)
- HMOX1, NFE2L2, NQO1 (PMID 35489465)
- ELK1, PAK4 (PMID 32439583)
- CLDN1 (PMID 32783910)

Zearalenone affects the expression of mRNA:
- BMP2, CDH17, ELF5, GALNT12, SPOCK1 (PMID 34933075)
- GCLM, HMOX1, NQO1 (PMID 31760079)

Zearalenone affects the expression of protein:
- GCLC, GCLM, HMOX1, KEAP1, NQO1 (PMID 31760079)

Zearalenone results in decreased secretion of protein:
- CXCL8, TNF (PMID 21763767)

Interactions in context:
- [Acetylcysteine co-treated with Zearalenone co-treated with deoxynivalenol] results in increased expression of BCL2 protein (PMID 29109043)
- [Acetylcysteine co-treated with Zearalenone co-treated with fumonisin B1] results in increased expression of BCL2 protein (PMID 29109043)
- [Acetylcysteine co-treated with Zearalenone] results in increased expression of BCL2 protein (PMID 29109043)
- Acetylcysteine inhibits the reaction [[fumonisin B1 co-treated with Zearalenone] results in decreased expression of BCL2 mRNA] (PMID 29109043)
- Acetylcysteine inhibits the reaction [fumonisin B1 promotes the reaction [Zearalenone results in decreased expression of BCL2 mRNA]] (PMID 29109043)
- [fumonisin B1 co-treated with Zearalenone co-treated with deoxynivalenol] results in decreased expression of BCL2 protein (PMID 29109043)
- [fumonisin B1 co-treated with Zearalenone] results in decreased expression of BCL2 mRNA (PMID 29109043)
- fumonisin B1 inhibits the reaction [Zearalenone inhibits the reaction [deoxynivalenol results in decreased expression of BCL2 mRNA]] (PMID 29109043)
- fumonisin B1 promotes the reaction [Zearalenone results in decreased expression of BCL2 mRNA] (PMID 29109043)
- Zearalenone inhibits the reaction [deoxynivalenol results in decreased expression of BCL2 mRNA] (PMID 29109043)
- Zearalenone inhibits the reaction [fumonisin B1 inhibits the reaction [deoxynivalenol results in decreased expression of BCL2 protein]] (PMID 29109043)
- Zearalenone inhibits the reaction [fumonisin B1 promotes the reaction [Zearalenone results in decreased expression of BCL2 mRNA]] (PMID 29109043)
- Acetylcysteine inhibits the reaction [Zearalenone results in decreased expression of BMP15 mRNA] (PMID 26386189)
- [Dextran Sulfate co-treated with Zearalenone] results in increased expression of CASP1 mRNA (PMID 30270565)
- [Dextran Sulfate co-treated with Zearalenone] results in increased expression of CASP1 protein (PMID 30270565)
- Zearalenone inhibits the reaction [Dextran Sulfate results in increased expression of CASP1 mRNA] (PMID 30270565)
- [Acetylcysteine co-treated with Zearalenone] results in decreased expression of CASP3 protein (PMID 29109043)
- Acetylcysteine inhibits the reaction [deoxynivalenol promotes the reaction [[fumonisin B1 co-treated with Zearalenone] results in increased expression of CASP3 mRNA]] (PMID 29109043)
- Acetylcysteine inhibits the reaction [deoxynivalenol promotes the reaction [Zearalenone results in increased expression of CASP3 mRNA]] (PMID 29109043)
- Acetylcysteine inhibits the reaction [[fumonisin B1 co-treated with Zearalenone] promotes the reaction [deoxynivalenol results in increased expression of CASP3 protein]] (PMID 29109043)
- Acetylcysteine inhibits the reaction [[fumonisin B1 co-treated with Zearalenone] results in increased expression of CASP3 protein] (PMID 29109043)
- Acetylcysteine inhibits the reaction [Zearalenone promotes the reaction [deoxynivalenol results in increased expression of CASP3 mRNA]] (PMID 29109043)
- Acetylcysteine inhibits the reaction [Zearalenone promotes the reaction [deoxynivalenol results in increased expression of CASP3 protein]] (PMID 29109043)
- Acetylcysteine inhibits the reaction [Zearalenone promotes the reaction [[fumonisin B1 co-treated with deoxynivalenol] results in increased expression of CASP3 mRNA]] (PMID 29109043)
- deoxynivalenol promotes the reaction [[fumonisin B1 co-treated with Zearalenone] results in increased expression of CASP3 mRNA] (PMID 29109043)
- deoxynivalenol promotes the reaction [Zearalenone results in increased expression of CASP3 mRNA] (PMID 29109043)
- [fumonisin B1 co-treated with Zearalenone] promotes the reaction [deoxynivalenol results in increased expression of CASP3 protein] (PMID 29109043)
- [fumonisin B1 co-treated with Zearalenone] results in increased expression of CASP3 mRNA (PMID 29109043)
- [fumonisin B1 co-treated with Zearalenone] results in increased expression of CASP3 protein (PMID 29109043)
- fumonisin B1 promotes the reaction [deoxynivalenol promotes the reaction [Zearalenone results in increased expression of CASP3 mRNA]] (PMID 29109043)
- fumonisin B1 promotes the reaction [Zearalenone promotes the reaction [deoxynivalenol results in increased expression of CASP3 mRNA]] (PMID 29109043)
- Zearalenone promotes the reaction [deoxynivalenol results in increased expression of CASP3 mRNA] (PMID 29109043)
- Zearalenone promotes the reaction [deoxynivalenol results in increased expression of CASP3 protein] (PMID 29109043)
- Zearalenone promotes the reaction [[fumonisin B1 co-treated with deoxynivalenol] results in increased expression of CASP3 mRNA] (PMID 29109043)
- [deoxynivalenol co-treated with nivalenol co-treated with Zearalenone co-treated with fumonisin B1] results in increased expression of CCL2 mRNA (PMID 23688591)
- [deoxynivalenol co-treated with nivalenol co-treated with Zearalenone] results in increased expression of CCL2 mRNA (PMID 23688591)
- [deoxynivalenol co-treated with Zearalenone co-treated with fumonisin B1] results in increased expression of CCL2 mRNA (PMID 23688591)
- [deoxynivalenol co-treated with Zearalenone] results in increased expression of CCL2 mRNA (PMID 23688591)
- [nivalenol co-treated with Zearalenone] results in increased expression of CCL2 mRNA (PMID 23688591)
- [Zearalenone co-treated with fumonisin B1] results in increased expression of CCL2 mRNA (PMID 23688591)
- [deoxynivalenol co-treated with nivalenol co-treated with Zearalenone co-treated with fumonisin B1] results in increased expression of CXCL8 mRNA (PMID 23688591)
- [deoxynivalenol co-treated with nivalenol co-treated with Zearalenone] results in increased expression of CXCL8 mRNA (PMID 23688591)
- [deoxynivalenol co-treated with Zearalenone co-treated with fumonisin B1] results in increased expression of CXCL8 mRNA (PMID 23688591)
- [deoxynivalenol co-treated with Zearalenone] results in increased expression of CXCL8 mRNA (PMID 23688591)
- [nivalenol co-treated with Zearalenone co-treated with fumonisin B1] results in increased expression of CXCL8 mRNA (PMID 23688591)
- [nivalenol co-treated with Zearalenone] results in increased expression of CXCL8 mRNA (PMID 23688591)
- [Zearalenone co-treated with fumonisin B1] results in increased expression of CXCL8 mRNA (PMID 23688591)
- Acetylcysteine inhibits the reaction [deoxynivalenol promotes the reaction [[Zearalenone co-treated with fumonisin B1] results in increased expression of CYCS mRNA]] (PMID 29109043)
- Acetylcysteine inhibits the reaction [deoxynivalenol promotes the reaction [Zearalenone results in increased expression of CYCS mRNA]] (PMID 29109043)
- Acetylcysteine inhibits the reaction [fumonisin B1 promotes the reaction [deoxynivalenol promotes the reaction [Zearalenone results in increased expression of CYCS mRNA]]] (PMID 29109043)
- Acetylcysteine inhibits the reaction [Zearalenone promotes the reaction [[deoxynivalenol co-treated with fumonisin B1] results in increased expression of CYCS mRNA]] (PMID 29109043)
- deoxynivalenol promotes the reaction [[Zearalenone co-treated with fumonisin B1] results in increased expression of CYCS mRNA] (PMID 29109043)
- deoxynivalenol promotes the reaction [Zearalenone results in increased expression of CYCS mRNA] (PMID 29109043)
- fumonisin B1 promotes the reaction [deoxynivalenol promotes the reaction [Zearalenone results in increased expression of CYCS mRNA]] (PMID 29109043)
- [Zearalenone co-treated with fumonisin B1] results in increased expression of CYCS mRNA (PMID 29109043)
- Zearalenone promotes the reaction [[deoxynivalenol co-treated with fumonisin B1] results in increased expression of CYCS mRNA] (PMID 29109043)
- Zearalenone inhibits the reaction [[FSHB protein co-treated with IGF1 protein] results in increased expression of CYP11A1 mRNA] (PMID 17656051)
- Zearalenone inhibits the reaction [[FSHB protein co-treated with IGF1 protein] results in increased expression of CYP19A1 mRNA] (PMID 17656051)
- Zearalenone promotes the reaction [FSHB protein results in increased abundance of Progesterone] (PMID 17656051)
- Acetylcysteine inhibits the reaction [fumonisin B1 promotes the reaction [Zearalenone promotes the reaction [deoxynivalenol results in decreased activity of GSR protein]]] (PMID 29109043)
- Acetylcysteine inhibits the reaction [Zearalenone promotes the reaction [fumonisin B1 promotes the reaction [deoxynivalenol results in decreased activity of GSR protein]]] (PMID 29109043)
- fumonisin B1 promotes the reaction [Zearalenone promotes the reaction [deoxynivalenol results in decreased activity of GSR protein]] (PMID 29109043)
- Zearalenone promotes the reaction [deoxynivalenol results in decreased activity of GSR protein] (PMID 29109043)
- Zearalenone promotes the reaction [fumonisin B1 promotes the reaction [deoxynivalenol results in decreased activity of GSR protein]] (PMID 29109043)
- [Heterocyclic Compounds results in decreased activity of NFE2L2 protein] inhibits the reaction [Proanthocyanidins inhibits the reaction [Zearalenone results in decreased expression of HMOX1 mRNA]] (PMID 35489465)
- [Heterocyclic Compounds results in decreased activity of NFE2L2 protein] inhibits the reaction [Proanthocyanidins inhibits the reaction [Zearalenone results in decreased expression of HMOX1 protein]] (PMID 35489465)
- Proanthocyanidins inhibits the reaction [Zearalenone results in decreased expression of HMOX1 mRNA] (PMID 35489465)
- Proanthocyanidins inhibits the reaction [Zearalenone results in decreased expression of HMOX1 protein] (PMID 35489465)
- [Zearalenone co-treated with deoxynivalenol] results in decreased expression of IFNG mRNA (PMID 18296887)
- Zearalenone results in decreased expression of and results in decreased secretion of IFNG protein (PMID 23727178)
- Zearalenone results in increased expression of and results in increased secretion of IFNG protein (PMID 23727178)
- Zearalenone affects the reaction [IGF1 protein results in increased abundance of Estradiol] (PMID 17656051)
- Zearalenone promotes the reaction [IGF1 protein results in increased abundance of Progesterone] (PMID 17656051)
- Zearalenone results in decreased expression of and results in decreased secretion of IL10 protein (PMID 23727178)
- [Dextran Sulfate co-treated with Zearalenone] results in increased expression of IL18 mRNA (PMID 30270565)
- Dextran Sulfate inhibits the reaction [Zearalenone results in increased expression of IL18 mRNA] (PMID 30270565)
- Zearalenone inhibits the reaction [Dextran Sulfate results in increased expression of IL18 mRNA] (PMID 30270565)
- [deoxynivalenol co-treated with nivalenol co-treated with Zearalenone co-treated with fumonisin B1] results in increased expression of IL1A mRNA (PMID 23688591)
- [deoxynivalenol co-treated with nivalenol co-treated with Zearalenone] results in increased expression of IL1A mRNA (PMID 23688591)
- [deoxynivalenol co-treated with Zearalenone co-treated with fumonisin B1] results in increased expression of IL1A mRNA (PMID 23688591)
- [deoxynivalenol co-treated with Zearalenone] results in decreased expression of IL1A mRNA (PMID 23688591)
- [deoxynivalenol co-treated with Zearalenone] results in increased expression of IL1A mRNA (PMID 23688591)
- [nivalenol co-treated with Zearalenone co-treated with fumonisin B1] results in increased expression of IL1A mRNA (PMID 23688591)
- [nivalenol co-treated with Zearalenone] results in decreased expression of IL1A mRNA (PMID 23688591)
- [nivalenol co-treated with Zearalenone] results in increased expression of IL1A mRNA (PMID 23688591)
- [Zearalenone co-treated with fumonisin B1] results in increased expression of IL1A mRNA (PMID 23688591)
- [deoxynivalenol co-treated with nivalenol co-treated with Zearalenone co-treated with fumonisin B1] results in increased expression of IL1B mRNA (PMID 23688591)
- [deoxynivalenol co-treated with nivalenol co-treated with Zearalenone] results in increased expression of IL1B mRNA (PMID 23688591)
- [deoxynivalenol co-treated with Zearalenone co-treated with fumonisin B1] results in increased expression of IL1B mRNA (PMID 23688591)
- [deoxynivalenol co-treated with Zearalenone] results in increased expression of IL1B mRNA (PMID 23688591)
- deoxynivalenol promotes the reaction [Zearalenone results in increased expression of IL1B protein] (PMID 32783910)
- [Dextran Sulfate co-treated with Zearalenone] results in increased expression of IL1B mRNA (PMID 30270565)
- Dextran Sulfate inhibits the reaction [Zearalenone results in increased expression of IL1B mRNA] (PMID 30270565)
- [nivalenol co-treated with Zearalenone co-treated with fumonisin B1] results in increased expression of IL1B mRNA (PMID 23688591)
- [nivalenol co-treated with Zearalenone] results in increased expression of IL1B mRNA (PMID 23688591)
- [Zearalenone co-treated with fumonisin B1] results in increased expression of IL1B mRNA (PMID 23688591)
- Zearalenone inhibits the reaction [Dextran Sulfate results in increased expression of IL1B mRNA] (PMID 30270565)
- Zearalenone promotes the reaction [deoxynivalenol results in increased expression of IL1B protein] (PMID 32783910)
- Zearalenone results in decreased expression of and results in decreased secretion of IL1B protein (PMID 23727178)
- Zearalenone results in increased expression of and results in increased secretion of IL1B protein (PMID 23727178)
- [Zearalenone co-treated with deoxynivalenol] results in decreased expression of IL2 mRNA (PMID 18296887)
- Zearalenone results in decreased expression of and results in decreased secretion of IL4 protein (PMID 23727178)
- [deoxynivalenol co-treated with nivalenol co-treated with Zearalenone co-treated with fumonisin B1] results in increased expression of IL6 mRNA (PMID 23688591)
- [deoxynivalenol co-treated with nivalenol co-treated with Zearalenone] results in increased expression of IL6 mRNA (PMID 23688591)
